Text mining of the figure suggests these Homo sapiens genes: MFN2, OPA1, ATG7, ATG5, PINK1

Caption: The mitochondrial network is dynamic with events of membrane fusion and fission within the network. The morphology of the mitochondrial network observed reflects the balance between these events. An increase in fission or a decrease of fusion is favourable to mitophagy when an increase of fusion or decreased fission inhibits the mitophagy. A simplified view of mitophagy is represented in the cartoon; briefly a dysfunctional mitochondria is targeted, potentially by Parkin and Pink1 proteins, to a forming autophagosome, the phagophore. The phagophore formation is under the control of Atg5/7 proteins notably. The autophagosome matures and engulfs the mitochondria before fusing with a lyososome for degradation. Our IN Cell system is able to measure the co-localization between mitochondria and autophagosome.
Paper: Modulating mitochondrial quality in disease transmission: towards enabling mitochondrial DNA disease carriers to have healthy children. Alan Diot, et al. Biochem Soc Trans. 2016 Aug 15;44(4):1091-1100. PMC4984448, F2
Pathway figure: Modulating mitochondrial quality in disease transmission: towards enabling mitochondrial DNA disease carriers to have healthy children
